Organism: Neonothopanus nambi BIN 2379
Core enzymes: NRPS-PKS

Genes, in cluster order
- luz (Neonam__000002; Neonam_:cds.g2.t1; 267 aa, -): luciferase Luz
- h3h (Neonam__000003; Neonam_:cds.g3.t1; 422 aa, +): FAD-dependent monooxygenase H3H
- cph (Neonam__000003; Neonam_:cds.g3.t1; 289 aa, +): caffeylpyruvate hydrolase CPH
- hisps (Neonam__000004; Neonam_:cds.g4.t1; 1678 aa, +): nonribosomal peptide synthetase-polyketide synthase HispS

References: PMID 30478037, doi:10.1073/pnas.1803615115

The cluster makes hispidin (FunBGCs FBGC00335).